MNXR188928: Trehalose transport via ABC system

Reaction: alpha,alpha-trehalose [side 1] + H(+) [side 1] + ADP [side 1] + phosphate [side 1] = alpha,alpha-trehalose [side 2] + ATP [side 1] + H2O [side 1]
Mass and charge balanced. Transport between compartments.
EC numbers: 3.6.3.18 (Transferred entry: 7.5.2.2); 7.5.2

The same reaction in each source database:
- BiGG TREabc (Trehalose transport via ABC system): ADP C10H12N5O10P2 [cytosol] + H+ [cytosol] + Phosphate [cytosol] + Trehalose [cytosol] = ATP C10H12N5O13P3 [cytosol] + H2O H2O [cytosol] + Trehalose [extracellular]
- MetaCyc RXN-21221: alpha,alpha-trehalose [outside] + H2O [inside] + ATP [inside] => alpha,alpha-trehalose [inside] + phosphate [inside] + ADP [inside] + H+ [inside]
- ModelSEED rxn10839 (ATP phosphohydrolase (disaccharide-importing); 3.6.3.18-RXN.ce.metaexp.TREHALOSE_TREHALOSE; oligosaccharide-transporting ATPase; trehalose transport via ABC system): H2O [inside] + ATP [inside] + TRHL [outside] = ADP [inside] + Phosphate [inside] + H+ [inside] + TRHL [inside]
- VMH TREabc: Water [cytosol] + ATP [cytosol] + Trehalose [extracellular] => h [cytosol] + ADP [cytosol] + hydrogenphosphate [cytosol] + Trehalose [cytosol]
- VMH TREabcpp: Water [cytosol] + ATP [cytosol] + Trehalose [periplasm] => h [cytosol] + ADP [cytosol] + hydrogenphosphate [cytosol] + Trehalose [cytosol]
